protocatechuate degradation III (para-cleavage pathway)

Source: MetaCyc pathway diagram

Identifier: PWY-6336

Processes:
1. protocatechuate + O2 => 5CHMS + H+
   catalysed by: PraA (needs or is activated by Fe2+) (inhibited by nitrilotriacetate, EDTA)
2. H+ + 5CHMS => CO2 + HMS
   catalysed by: PraH
3. NAD+ + HMS + H2O => 2 H+ + (2Z,4E)-2-hydroxyhexa-2,4-dienedioate + NADH
   catalysed by: 2-hydroxymuconate 6-semialdehyde dehydrogenase (inhibited by Cu2+, Hg2+, p-chloromercuribenzoate, N-ethylmaleimide, Zn2+, iodoacetate); PraB; XylG
4. (2Z,4E)-2-hydroxyhexa-2,4-dienedioate <=> (3E)-2-oxohex-3-enedioate
   catalysed by: PraC; 4-oxalocrotonate tautomerase (inhibited by tiron, oxaloacetate, iodoacetate, 2-oxovalerate, Zn2+, 2-oxopent-4-enoate, Mg2+, Ca2+, Mn2+, p-chloromercuribenzoate, K+); CnbG; XylH
5. H+ + (3E)-2-oxohex-3-enedioate => CO2 + (2Z)-2-hydroxypenta-2,4-dienoate
   catalysed by: 2-oxo-3-hexenedioate decarboxylase (needs or is activated by Mg2+) (inhibited by ferricyanide, Co2+, N-ethylmaleimide, iodoacetate, p-chloromercuribenzoate, tiron, Fe2+, Mn2+); AmnE (needs or is activated by Mn2+, Mg2+) (inhibited by Fe2+, Cu2+, Ag+, Fe3+); CnbF; PraD; XylI; NbaG
